EC 4.2.3.B33: (-)-ent-copalol synthase (BRENDA)
Reaction: (-)-ent-copalyl diphosphate + H2O = (-)-ent-copalol + diphosphate
Class: Lyases > Carbon-oxygen lyases > Acting on phosphates
Synonyms: Rv3378c

Protein:
- Rv3378c (P9WJ61) (putative); Mycobacterium tuberculosis, Mycobacterium tuberculosis H37Rv [Hoshino 2011]

Reaction and mechanism:
- (-)-ent-copalyl diphosphate + H2O = (-)-ent-copalol + diphosphate (products of Mycobacterium tuberculosis gene product Rv3378c are 22% (-)-ent-copalol, 8% ent-13-epi-manool plus 42% ent-manool. Enzyme catalyzes the removal reaction of the diphosphate moiety, followed by addition of water to the generated cation); Mycobacterium tuberculosis [Hoshino 2011]

Substrates and products:
- (-)-ent-copalyl diphosphate + H2O -> (-)-ent-copalol + diphosphate (product: products of Mycobacterium tuberculosis gene product Rv3378c are 40% (+)-copalool, 12% manool, 15% 13-epi-manool); Mycobacterium tuberculosis, Mycobacterium tuberculosis H37Rv [Hoshino 2011]

Metals and ions:
- Mg2+ (essentially required); Mycobacterium tuberculosis [Hoshino 2011]

pH optimum:
- 7; Mycobacterium tuberculosis [Hoshino 2011]

pH range:
- 5.5-9; Mycobacterium tuberculosis [Hoshino 2011]

Temperature optimum:
- 45 °C; Mycobacterium tuberculosis [Hoshino 2011]

Cloning:
- expression in Escherichia coli; Mycobacterium tuberculosis [Hoshino 2011]

Names used:
- Rv3378c; Mycobacterium tuberculosis [Hoshino 2011]

References:
[Hoshino 2011] Hoshino, T.; Nakano, C.; Ootsuka, T.; Shinohara, Y.; Hara, T. Substrate specificity of Rv3378c, an enzyme from Mycobacterium tuberculosis, and the inhibitory activity of the bicyclic diterpenoids against macrophage phagocytosis (2011), Org. Biomol. Chem., 9, 2156-2165.